Automatic matches of the figure's words to Homo sapiens gene names (unchecked): IPMK, ITPK1, IPPK, IP6K1

Caption: IPMK’s biochemical and enzymatic function. (A) IPMK exhibits lipid kinase activity, facilitating the conversion of PIP2 to PIP3 [15], which can also be catalyzed by class I PI3Kinase (PI3K). (B) In the HOIP pathway, Ins(1,4,5)P3 is generated from PIP2 via PLC [16]. This InsP3 can be further converted into Ins(1,4,5,6)P4 by IPMK or into Ins(1,3,4,5)P4 by IP33K [16]. Additionally, glucose-6-phosphate can be transformed into Ins3P, which is subsequently utilized by ITPK1 to produce Ins(1,3,4,5)P4 [16]. Both Ins(1,4,5,6)P4 and Ins(1,3,4,5)P4 are then processed by IPMK to form Ins(1,3,4,5,6)P5 [16]. Finally, IPPK converts Ins(1,3,4,5,6)P5 into Ins(1,2,3,4,5,6)P6, which serves as a substrate for IP6K to generate 5-InsP7. The 5-InsP7 can subsequently be converted into 1,5-InsP8 [16]
Paper: From Obscurity to Prominence: IPMK’s Expanding Role in Cellular Signaling, Physiology, and Disease. Subrata H. Mishra, et al. Biomolecules. 2025 Sep;15(9). PMC12467090, F1
Pathway figure: IPMK’s biochemical and enzymatic function
